Reaction: CMP (MNXM1103302) + VI3NeuAc-nLc6Cer (MNXM731277) = CMP-N-acetyl-beta-neuraminate (MNXM1103953) + I-antigen (MNXM162757)
Not balanced or not checked.
Compounds:
- CMP (MNXM1103302; chebi:60377), C9H12N3O8P, charge -2, SMILES NC1=NC(=O)N([C@@H]2O[C@H](COP(=O)([O-])[O-])[C@@H](O)[C@H]2O)C=C1
- VI3NeuAc-nLc6Cer (MNXM731277; biggM:acngalacglcgal14acglcgalgluside_cho)
- CMP-N-acetyl-beta-neuraminate (MNXM1103953; chebi:57812), C20H29N4O16P, charge -2, SMILES CC(=O)N[C@H]1[C@H]([C@H](O)[C@H](O)CO)O[C@](OP(=O)([O-])OC[C@H]2O[C@@H](N3C=CC(N)=NC3=O)[C@H](O)[C@@H]2O)(C(=O)[O-])C[C@@H]1O
- I-antigen (MNXM162757; biggM:galacglcgal14acglcgalgluside_cho)

The same reaction in each source database:
- BiGG: H+ + CMP C9H12N3O8P + VI3NeuAc-nLc6Cer = CMP-N-acetylneuraminate + I-antigen

Names: Type 2 lactosamine alpha-2,3-sialyltransferase

Source identifiers: BiGG ST3GAL62g_cho
MetaNetX MNXR104554
